Organism: Escherichia coli K-12

Function:
Involved in transporter activity. Involved in the import of serine into the cell. May be required for phage C1 adsorption by interacting with drcB. May also be involved in ampicillin sensitivity.

Transport:
L-Serine: Periplasmic Space => Cytosol; Hydrogen Ion: Periplasmic Space => Cytosol; transporter in Inner Membrane

Enzyme or complex: serine:H+ symporter SdaC (Serine transporter, sdaC, UniProt P0AAD6)